Pathway figure: Toll-like receptor Signaling in Neural Plasticity and Disease
Paper: Toll-like receptor Signaling in Neural Plasticity and Disease. Eitan Okun, et al. Trends Neurosci. ;34(5):269-281. PMC3095763, Figure 1
Candidate Homo sapiens genes, from OCR of the figure and alias matching: TLR4, CD14, MYD88, IRF3, STAT2, STAT1, EGR1, MMP9

Caption: (A) In dendritic cells, LPS induced TLR4 signaling occurs through both MyD88-dependent and -independent pathways. A MyD88-dependent pathway leads to rapid activation of NFκB and Mitogen-activated protein (MAP) kinases and production of inflammatory cytokines. A MyD88-independent pathway induces slow activation of NFκB and MAP kinases as well as IRF-3. The activation of IRF-3 induces production of IFN-β. Secreted IFN-β stimulates IFN- β receptor which leads to activation of STAT1 and STAT2, resulting in induction of IFN-inducible genes such as IP-10 and GARG-16 in dendritic cells (). In astrocytes, LPS induces early recruitment of MyD88 and subsequent activation of MyD88-dependent pathway leading to NFκB activation. NFκB is activated after degradation of IkB-α, p65 phosphorylation and nuclear translocation of NFκB subunits (p65 and p50), followed by p38-dependent transcriptional activity of the NFκB complex and induction of target genes including TNF-α, IL-27, IL-15, Matrix metalloproteinase (MMP)-9 and vascular cell adhesion protein 1 (VCAM-1). Induction of TRIF-dependent IFN-β is not detected in astrocytes, but a MyD88-independent pathway induces delayed, MAPK, JNK and p38- mediated, tyrosine phosphorylation of STAT1, and activation of downstream genes IP-10 and SOCS-1. Phosphorylation of ERK1/2 is involved in Egr-1, IL-15, and MMP-9 induction. STAT1 can exert a negative control on the expression of certain genes, such as MMP-9. Microglial signaling initiated by TLR4 consists of at least two pathways, MyD88-mediated NFκB activation and TRIF-mediated IRF-3 activation. Activated IRF-3 induces IFN-β expression, which via IFN-β receptors initiates STAT1 signaling that activates IRF-1. TLR4 on NPCs exposed to LPS mediates signaling through both the MyD88-dependent pathway that results in NFκB activation, as well as through TRIF, which activates IRF-3. Neurons treated with LPS show no activation of NFκB, TRIF or JNK pathways (, ).(B) The TLR4 signaling complex in immune cells and neurons. In human and rodent immune cells, TLR4 dimers bind to the adaptor proteins CD14 and MD-2. An additional complex comprised of RP105 and MD-1 serves as an inhibitor of TLR4. In rodent neurons, TLR4 dimers bind CD14 and either MD-1 or MD-2 (, ).
